Participants:
- heptanoyl-CoA [heptanoyl-CoA(4−)]: CHEBI:78811; formula C28H44N7O17P3S, charge -4; SMILES CCCCCCC(=O)SCCNC(=O)CCNC(=O)[C@H](O)C(C)(C)COP(=O)([O-])OP(=O)([O-])OC[C@H]1O[C@@H](n2cnc3c(N)ncnc32)[C@H](O)[C@@H]1OP(=O)([O-])[O-]
- O2 [dioxygen]: CHEBI:15379; formula O2, charge 0; SMILES O=O
- (2E)-heptenoyl-CoA [(2E)-hept-2-enoyl-CoA(4−)]: CHEBI:166980; formula C28H42N7O17P3S, charge -4; SMILES CCCC/C=C/C(=O)SCCNC(=O)CCNC(=O)[C@H](O)C(C)(C)COP(=O)([O-])OP(=O)([O-])OC[C@H]1O[C@@H](n2cnc3c(N)ncnc32)[C@H](O)[C@@H]1OP(=O)([O-])[O-]
- H2O2 [hydrogen peroxide]: CHEBI:16240; formula H2O2, charge 0; SMILES OO
Reaction SMILES (left to right): CCCCCCC(=O)SCCNC(=O)CCNC(=O)[C@H](O)C(C)(C)COP(=O)([O-])OP(=O)([O-])OC[C@H]1O[C@@H](N2C=NC3=C2N=CN=C3N)[C@H](O)[C@@H]1OP(=O)([O-])[O-].O=O>>CCCC/C=C/C(=O)SCCNC(=O)CCNC(=O)[C@H](O)C(C)(C)COP(=O)([O-])OP(=O)([O-])OC[C@H]1O[C@@H](N2C=NC3=C2N=CN=C3N)[C@H](O)[C@@H]1OP(=O)([O-])[O-].[H]OO[H]
Status: approved, chemically balanced.

Enzymes curated in Swiss-Prot (1 proteins, 1 organisms):
- Caenorhabditis elegans: acox-1.1, Acyl-coenzyme A oxidase acox-1.1 (O62140; experimental; PMID:25775534, PMID:27551084)

Literature: PMID:27551084, PMID:25775534

These participants make up RHEA:66204: heptanoyl-CoA + O2 = (2E)-heptenoyl-CoA + H2O2
Gene Ontology function: GO:0120523 medium-chain fatty acyl-CoA oxidase activity
Specific form of: a medium-chain 2,3-saturated fatty acyl-CoA + O2 = a medium-chain (2E)-enoyl-CoA + H2O2 (RHEA:78855)
